Reaction: L-Tyrosyl-tRNA(Tyr) minihelix (MNXM1137632) + diphosphate (MNXM11) + AMP (MNXM728294) = tRNA(Tyr) minihelix (MNXM1137633) + ATP (MNXM3) + L-tyrosine (MNXM76)
Not balanced or not checked.

The same reaction in each source database:
- SABIO-RK: ATP + L-Tyrosine + tRNA(Tyr) minihelix = Diphosphate + AMP + L-Tyrosyl-tRNA(Tyr) minihelix

Names: tyrosine--tRNA ligase
EC numbers: 6.1.1.1 (tyrosine--tRNA ligase)
Source identifiers: SABIO-RK 15992
MetaNetX MNXR195344
